Automatic matches of the figure's words to Drosophila melanogaster gene names (unchecked): hid, grim, Diap1, Dronc, Dcp-1, DCP1, Drice

Caption: Genes that constitute the core apoptosis pathway in D. melanogaster and their corresponding homologs in A. aegypti (in parentheses) are shown. Negative regulation is illustrated by blunt symbols, while positive regulation is indicated by arrows.
Paper: Defining the core apoptosis pathway in the mosquito disease vector Aedes aegypti: The roles of iap1, ark, dronc, and effector caspases. Qingzhen Liu, et al. Apoptosis. 2011 Feb;16(2):105-113. PMC6029261, F1
Pathway figure: Defining the core apoptosis pathway in the mosquito disease vector Aedes aegypti: The roles of iap1, ark, dronc, and effector caspases
